RHEA:85891: de-ester-(-)-coronaridene + H(+) = (-)-ibogamine + CO2

Left side:
- de-ester-(-)-coronaridene [de-ester-(−)-coronaridene]: CHEBI:235316; formula C20H24N2O2, charge 0; SMILES CC[C@H]1C[C@H]2C[N@@H+]3CCc4c([nH]c5ccccc45)[C@](C(=O)[O-])(C2)[C@H]13
- H(+) [hydron]: CHEBI:15378; formula H, charge 1; SMILES [H+]
Right side:
- (-)-ibogamine [ibogamine(1+)]: CHEBI:146257; formula C19H25N2, charge 1; SMILES CC[C@H]1C[C@@H]2C[C@H]3c4[nH]c5ccccc5c4CC[N@@H+](C2)[C@@H]13
- CO2 [carbon dioxide]: CHEBI:16526; formula CO2, charge 0; SMILES O=C=O
Reaction SMILES (left to right): [H][C@@]12C[C@H](CC)[C@]3([H])[N@@H+](CCC4=C(NC5=C4C=CC=C5)[C@]3(C(=O)[O-])C1)C2.[H+]>>[H][C@@]12C[C@H](CC)[C@@]3([H])[C@@H](C1)C1=C(CC[N@H+]3C2)C2=C(C=CC=C2)N1.O=C=O
Status: approved, chemically balanced.
Comment: This reaction can occur spontaneously.

Literature: PMID:31364847
